# DAZAP1
Organism: Homo sapiens
Identifier: Q96EP5
Protein name: DAZ-associated protein 1

Regulation collected from pathway and interaction resources:
MAPK1 (Mitogen-activated protein kinase 1) inhibits DAZAP1 [PhosphoSite, REACH, RLIMS-P, SIGNOR, iPTMnet; PMID 16848763, 19285026, 24452013]
ATM (Serine-protein kinase ATM) acts on DAZAP1 [SPIKE; PMID 17525332]
Signalling regulators without a cited paper, each activates DAZAP1: CAMK1D, CSNK1G3, DYRK2, MAPK6, STK17A, VRK3 [Wang]
Phosphorylation at Thr269 by MAPK1 [PhosphoSite, REACH, RLIMS-P, SIGNOR; PMID 16848763, 19285026, 24452013]
Phosphorylation at Thr315 by MAPK1 [PhosphoSite, REACH, RLIMS-P, SIGNOR; PMID 16848763, 19285026, 24452013]
Binding partners, no direction known: DAZ1 [HPRD, Lit-BM-17; PMID 10857750]

Intercellular roles and location: intracellular